Protoporphyrin-IX biosynthesis in Yersinia pestis

Class: Porphyrin-containing compound metabolism

Sub-pathway: 5-aminolevulinate from L-glutamyl-tRNA(Glu)
Step 1 of 2: Glutamyl-tRNA reductase, gene hemA (YPO2016), UniProt Q8ZEX9, EC 1.2.1.70
  (S)-4-amino-5-oxopentanoate + tRNA(Glu) + NADP(+) = L-glutamyl-tRNA(Glu) + NADPH + H(+) [RHEA:12344]
  Function: Catalyzes the NADPH-dependent reduction of glutamyl-tRNA(Glu) to glutamate 1-semialdehyde (GSA).
  Evidence for the pathway: by sequence model
Step 2 of 2: Glutamate-1-semialdehyde 2,1-aminomutase, gene hemL (YPO3389), UniProt Q8ZBL9, EC 5.4.3.8
  (S)-4-amino-5-oxopentanoate = 5-aminolevulinate [RHEA:14265]
  Cofactors: pyridoxal 5'-phosphate
  Location: Cytoplasm
  Evidence for the pathway: by sequence model

Sub-pathway: coproporphyrinogen-III from 5-aminolevulinate
Step 2 of 4: Porphobilinogen deaminase, gene hemC (YPO3849), UniProt P46355, EC 2.5.1.61
  4 porphobilinogen + H2O = hydroxymethylbilane + 4 NH4(+) [RHEA:13185]
  Cofactors: dipyrromethane
Step 4 of 4: Uroporphyrinogen decarboxylase, gene hemE (YPO3734), UniProt Q8ZAQ7, EC 4.1.1.37
  uroporphyrinogen III + 4 H(+) = coproporphyrinogen III + 4 CO2 [RHEA:19865]
  Location: Cytoplasm
  Function: Catalyzes the decarboxylation of four acetate groups of uroporphyrinogen-III to yield coproporphyrinogen-III.
  Evidence for the pathway: by sequence model

Sub-pathway: protoporphyrinogen-IX from coproporphyrinogen-III (O2 route)
Step 1 of 1: Oxygen-dependent coproporphyrinogen-III oxidase, gene hemF (YPO3032), UniProt Q8ZCF9, EC 1.3.3.3
  coproporphyrinogen III + O2 + 2 H(+) = protoporphyrinogen IX + 2 CO2 + 2 H2O [RHEA:18257]
  Cofactors: a divalent metal cation
  Location: Cytoplasm
  Function: Involved in the heme biosynthesis. Catalyzes the aerobic oxidative decarboxylation of propionate groups of rings A and B of coproporphyrinogen-III to yield the vinyl groups in protoporphyrinogen-IX.
  Evidence for the pathway: by sequence model
